YLR257W (SGD:S000004247)
Organism: Saccharomyces cerevisiae S288C
Type: Gene Ontology causal activity model

Annotated activities:
- YLR257W has no recorded molecular function [GO_REF:0000015]
- YLR257W has no recorded biological process [GO_REF:0000015]
Other statements:
- YLR257W (located in cytoplasm) [PMID 11914276]